Compound: Meclofenoxate
KEGG compound C08195

Properties
* Formula: C12H16ClNO3
* Exact mass: 257.0819
* Mol weight: 257.7133

Comment
* Same as: D00993

Cross-references
* CAS: 51-68-3
* PubChem: 10394
* ChEBI: 6712
* NIKKAJI: J4.124F
